KCNMB4 (Homo sapiens): relations recorded in Comparative Toxicogenomics Database
This database curates links between chemicals and genes. Its gene-to-gene pairs are inferred by rule, often only because both genes are linked to the same chemical, so the cited papers may not show a direct effect.

KCNMB4 has its expression controlled by NOG [PMID 27188386].
KCNMB4 is affected by (-)-epigallocatechin 3-gallate [PMID 22079256]; 4,4'-sulfonyldiphenol [PMID 31601247]; Arsenic [PMID 32525701]; CGP 52608 [PMID 28238834]; Copper [PMID 20971185]; N(alpha)-methyl-L-tryptophan [PMID 31054353]; acetylsalicylic acid [PMID 11906190]; aldehyde [PMID 25014914]; all-trans-retinoic acid [PMID 23724009]; benzo[a]pyrene [PMID 20106945, 21632981, 22316170, 27901495]; bisphenol A [PMID 31601247]; butanal [PMID 26079696]; calcitriol [PMID 21592394]; chromium(6+) [PMID 30690063]; cisplatin [PMID 21791302]; copper(II) sulfate [PMID 19549813]; cyclosporin A [PMID 20106945]; cylindrospermopsin [PMID 24921660]; deoxynivalenol [PMID 26763390]; dorsomorphin [PMID 27188386]; doxorubicin [PMID 29803840]; fulvestrant [PMID 31601247]; hydrogen peroxide [PMID 18951874]; methylisothiazolinone [PMID 31629900]; nickel atom [PMID 25583101].
KCNMB4 is affected by panobinostat [PMID 21791302]; paracetamol [PMID 29067470]; pentanal [PMID 26079696]; phenylmercury acetate [PMID 26272509, 27188386]; potassium chromate [PMID 22079256, 22714537]; propanal [PMID 26079696]; silicon dioxide [PMID 25895662]; sodium arsenite [PMID 22714537]; sunitinib [PMID 31533062]; temozolomide [PMID 31758290]; testosterone [PMID 21592394]; theophylline [PMID 18951874]; urethane [PMID 28818685]; valproic acid [PMID 19101580, 23179753, 24383497, 24935251, 25979313, 26272509 and 3 more].
KCNMB4 is in a complex with RORA.